Regulated entity: SHCBP1
Type: protein
Organism: Homo sapiens
Identifier: Q8NEM2
Protein name: SHC SH2 domain-binding protein 1

Curated causal relations that act on it:
- AURKB (Aurora kinase B) up-regulates the activity of SHCBP1 by phosphorylation at Ser634 (QIKKKRLsELGITQA).
  Evidence (PMID 23704356; Homo sapiens, HeLa cell): AurB phosphorylates Ser634 of SHCBP1 during mitosis. We generated a phosphorylation site mutant, S634A-SHCBP1, which was prematurely recruited to the central spindle during anaphase and inhibited furrowing.
- ERBB2 (Receptor tyrosine-protein kinase erbB-2) up-regulates the activity of SHCBP1 by phosphorylation at Ser273 (SSLSNCNsDSEQENI).
  Evidence (PMID 35013128; Homo sapiens): Blocking HER2 activation using trastuzumab effectively abolished EGF-induced nuclear localization of SHCBP1 in gastric cancer cells [7]. In addition, nuclear translocation of SHCBP1 is a downstream consequence of HER2 activation, which is dependent on phosphorylation of SHCBP1 at the Ser273 site.